The main pathways of AGNHW in the treatment of LPS-induced ALI
Angong niuhuang wan attenuates LPS-induced acute lung injury by inhibiting PIK3CG/p65/MMP9 signaling in mice based on proteomics. Sen Li, et al. Heliyon. 2023 Sep;9(9):e20149. PMC10559929, F7

Schematic illustration of the main pathways of AGNHW in the treatment of LPS-induced ALI.

Automatic matches of the figure's words to Homo sapiens gene names (unchecked): TLR4, IL6, IL1A, IL1B, TNF, IRF6, TNFRSF1A, AKT1, AKT2, AKT3, RELA, SYT1, GORASP1, WNK1, NOS1, NOS2, NOS3
